N-palmitoylsphingosine
Homo sapiens, Comparative Toxicogenomics Database, MeSH C097760

Interactions in context:
- ASAH2 protein inhibits the reaction [TNF protein results in increased abundance of N-palmitoylsphingosine] (PMID 15946935)
- (3R)-((2,3-dihydro-5-methyl-3-((4-morpholinyl)methyl)pyrrolo-(1,2,3-de)-1,4-benzoxazin-6-yl)(1-naphthalenyl))methanone inhibits the reaction [IL1B protein results in increased abundance of N-palmitoylsphingosine] (PMID 27556861)
- IL1B protein results in increased abundance of N-palmitoylsphingosine (PMID 27556861)

Effects on cell and tissue processes:
- [Benzalkonium Compounds results in decreased regulation of lipid localization] which results in increased secretion of N-palmitoylsphingosine, in Epithelium, Corneal, Cells, Cultured (PMID 29155129)
- [Sodium Dodecyl Sulfate results in decreased regulation of lipid localization] which results in increased secretion of N-palmitoylsphingosine, in Epithelium, Corneal, Cells, Cultured (PMID 29155129)
